MNXR130689: tyrosinase

Reaction: 4-Ethoxyphenol (MNXM117866) + O2 (MNXM735438) = 3-Ethoxycatechol (MNXM166168) + H2O (WATER)
Not balanced or not checked.
EC numbers: 1.14.18.1 (tyrosinase)

The same reaction in each source database:
- SABIO-RK 11661: O2 + 4-Ethoxyphenol = H2O + 3-Ethoxycatechol
